Curated chemical-gene interactions, Comparative Toxicogenomics Database
Organism: organism not stated

Interactions in context:
- the compound binds to and results in decreased activity of MMP1 protein (PMID 16522091)
- the compound binds to and results in decreased activity of MMP3 protein (PMID 16522091)

Compound: picolinic acid (MeSH C030614)
